Myeloid and lymphoid cell development by O-glycans on Notch
Regulation of myeloid and lymphoid cell development by O-glycans on Notch. Pamela Stanley, et al. Front Mol Biosci. 2022;9:979724. PMC9672378, F1

The Notch signaling pathway. The basic components of the Notch signaling pathway are shown. Canonical Notch ligands DLL1, DLL4, JAG1 and JAG2 in a signal-sending cell contact heterodimeric Notch receptors (e. g. NOTCH1) in a signal-receiving cell to initiate Notch signaling. Binding of ligand to NOTCH1 is regulated by O-glycans on EGF repeats of the Notch ECD and induces a conformational change that exposes a juxta-membrane cleavage site for the metalloprotease ADAM10. The released Notch ECD is endocytosed into the signal-sending cell. The transmembrane remnant of NOTCH1 is then cleaved within the membrane by gamma-secretase. The released Notch ICD transits to the nucleus where it combines with RBP-Jκ/CSL and transcriptional activators including MAML1 to form a complex that recognizes RBP-Jκ/CSL DNA binding sites in many target genes, thereby activating transcription. Notch signaling target genes include transcriptional suppressors like Hes and Hey family genes and transcriptional activators like c-Myc. NRR, Notch regulatory domain; HD, heterodimerization domain.

Automatic matches of the figure's words to Homo sapiens gene names (unchecked): NOTCH1, EGF, JAG1, DLL1, DLL4, ADAM10, MAML1
Automatic matches of the figure's words to Mus musculus gene names (unchecked): Notch1, Egf, Jag1, Dll1, Dll4, Adam10, Maml1, Csl
